Participants:
- andilesin B: CHEBI:223328; formula C25H30O5, charge 0; SMILES CC12C=C3C(=O)OCC34C(C)(CC3C5(C)C=CC(=O)OC(C)(C)C5CCC34C1)C2=O
- AH2 [hydrogen donor]: CHEBI:17499; formula H2R, charge 0; SMILES [H]*[H]
- andilesin C: CHEBI:223334; formula C25H32O5, charge 0; SMILES CC12CC3C(=O)OCC34C(C)(CC3C5(C)C=CC(=O)OC(C)(C)C5CCC34C1)C2=O
- A [hydrogen acceptor]: CHEBI:13193; formula R, charge 0; SMILES *
Reaction SMILES (left to right): [H]C12CCC34CC5(C)/C=C6/C(=O)OCC63C(C)(CC4([H])C1(C)/C=C\C(=O)OC2(C)C)C5=O.[H]*[H]>>[H]C12CCC34CC5(C)CC6C(=O)OCC63C(C)(CC4([H])C1(C)/C=C\C(=O)OC2(C)C)C5=O.*
Status: approved, chemically balanced.

Literature: PMID:25216349

These participants make up RHEA:82655: andilesin B + AH2 = andilesin C + A
Cross-references: MetaCyc RXN-16092
